Lipoprotein biosynthesis (signal peptide cleavage) in Escherichia coli O139:H28 (strain E24377A / ETEC)

Class: Protein modification

Member: Lipoprotein signal peptidase, gene lspA (EcE24377A_0027), UniProt A7ZHB6, EC 3.4.23.36
  Release of signal peptides from bacterial membrane prolipoproteins. Hydrolyzes -Xaa-Yaa-Zaa-|-(S,diacylglyceryl)Cys-, in which Xaa is hydrophobic (preferably Leu), and Yaa (Ala or Ser) and Zaa (Gly or Ala) have small, neutral side chains.
  Location: Cell inner membrane; Multi-pass membrane protein
  Function: This protein specifically catalyzes the removal of signal peptides from prolipoproteins.
  Evidence for the pathway: by sequence model
